A KEGG ortholog group

## Reactions catalysed
* UDP-2-acetamido-4-dehydro-2,6-dideoxyglucose + NADPH + H+ <=> UDP-2-acetamido-2,6-dideoxy-alpha-D-glucose + NADP+ (R12556)

## Pathways
* O-Antigen nucleotide sugar biosynthesis (map00541)
* Metabolic pathways (map01100)
* Biosynthesis of nucleotide sugars (map01250)

## Modules
* UDP-QuiNAc biosynthesis, UDP-GlcNAc => UDP-QuiNAc (M01009)

The ortholog described above: UDP-4-keto-6-deoxy-GlcNAc-4-reductase
KEGG ortholog K24311
Symbol: preQ
EC: 1.1.1.-

## Cross-references
* COG: COG0451

## References
* Hwang S et al. The Biosynthesis of UDP-D-QuiNAc in Bacillus cereus ATCC 14579. PLoS One 10:e0133790 (2015) doi:10.1371/journal.pone.0133790
